SynGO synapse annotation of Ube2n
GO-CAM causal activity model. Organism: Rattus norvegicus.
Rationale: Figure S3: confocal imaging of immunofluorescence labeling for Ubc13 (UBE2N) and PSD-95 (DLG4) in cultured hippocampal neurons showed Ubc13 localization is ubiquitous in dendrites and spines, and partially co-localizes with PSD95 (in biochemical fractions, Ubc13 was also ubiquitous. Fig. 3). Further, Ubc13 immunoprecipitation in mouse forebrain yields PSD95. "In vitro ubiquitination assays using purified proteins showed that TRAF6, in conjunction with Ubc13/Uev1A, effectively delivered the ubiquitin moieties to PSD-95, which did not occur when TRAF6, UbK63, Ubc13, Uev1A, or PSD-95 was omitted from the reaction mix (Fig. 3E).". Experimental description: M&M: "high-density (1 × 106) hippocampal neurons were prepared from E18 rat embryos" antibody: anti-Ubc13 (ProSci, 3373)

Annotated activities:
1. activity of Ube2n [cell fractionation, cell-based assay, confocal microscopy, direct assay, immunodetection assay, qualitative western immunoblotting: PMID 28973854]
   occurs in: postsynapse (part of glutamatergic synapse (part of hippocampal formation)) [PMID 28973854]

Gene products: Ube2n